One subsystem of iNRG857_1313, a genome-scale metabolic model of Escherichia coli O83:H1 str. NRG 857C: 19 reactions and 19 genes.

reaction | equation | compartment | EC | gene rule | PMID
L-allo-threonine dehydrogenase | L-Allo-threonine + NADP+ <-> L-2-Amino-3-oxobutanoate + H+ + NADPH | cytosol | 1.1.1.381 | NRG857_07625 | -
L-2-amino-3-oxobutanoate decarboxylation (spontaneous) | L-2-Amino-3-oxobutanoate + H+ -> Aminoacetone + CO2 | cytosol | 1.1.1.381 | none (spontaneous) | -
Aminopropanol dehydrogenase reversible | Aminoacetone + H+ + NADH <-> 1-Aminopropan-2-ol + NAD+ | cytosol | 2.3.1.37, 1.1.1.75 | gldA [NRG857_19715] | -
Aspartate kinase | L-Aspartate + ATP <-> 4-Phospho-L-aspartate + ADP | cytosol | 2.7.2.4 | thrA [NRG857_00015] or metL [NRG857_19670] or NRG857_20105 | -
Aspartate-semialdehyde dehydrogenase | L-Aspartate 4-semialdehyde + NADP+ + Phosphate <-> 4-Phospho-L-aspartate + H+ + NADPH | cytosol | 1.2.1.11 | NRG857_17035 | -
Homoserine dehydrogenase (NADPH) | L-Homoserine + NADP+ <-> L-Aspartate 4-semialdehyde + H+ + NADPH | cytosol | 1.1.1.3 | metL [NRG857_19670] or thrA [NRG857_00015] | -
Dihydrodipicolinate synthase | L-Aspartate 4-semialdehyde + Pyruvate -> 2,3-Dihydrodipicolinate + 2 H2O + H+ | cytosol | - | NRG857_12370 | -
Dihydrodipicolinate reductase (NADPH) | 2,3-Dihydrodipicolinate + H+ + NADPH -> NADP+ + 2,3,4,5-Tetrahydrodipicolinate | cytosol | 1.3.1.26 | NRG857_00155 | -
Tetrahydrodipicolinate succinylase | H2O + Succinyl-CoA + 2,3,4,5-Tetrahydrodipicolinate -> CoA + N-Succinyl-2-L-amino-6-oxoheptanedioate | cytosol | 2.3.1.117 | dapD [NRG857_00850] | -
Succinyldiaminopimelate transaminase | 2-Oxoglutarate + N-Succinyl-LL-2,6-diaminoheptanedioate <-> L-Glutamate + N-Succinyl-2-L-amino-6-oxoheptanedioate | cytosol | 2.6.1.17 | argD [NRG857_16655] | -
Homoserine kinase | ATP + L-Homoserine -> ADP + H+ + O-Phospho-L-homoserine | cytosol | 2.7.1.39 | NRG857_00020 | -
Threonine synthase | H2O + O-Phospho-L-homoserine -> Phosphate + L-Threonine | cytosol | 4.2.3.1 | NRG857_00025 | -
Threonine aldolase | L-Threonine -> Acetaldehyde + Glycine | cytosol | 4.1.2.5, 4.1.2.48 | glyA [NRG857_12665] or NRG857_03930 | -
Phospho-L-threonine phosphatase (periplasmic) | H2O + L-Threonine O-3-phosphate -> Phosphate + L-Threonine | periplasm | 3.1.3 | aphA [NRG857_20300] | -
L-allo-Threonine Aldolase | L-Allo-threonine -> Acetaldehyde + Glycine | cytosol | - | glyA [NRG857_12665] or NRG857_03930 | -
Succinyl-diaminopimelate desuccinylase | H2O + N-Succinyl-LL-2,6-diaminoheptanedioate -> LL-2,6-Diaminoheptanedioate + Succinate | cytosol | 3.5.1.18 | NRG857_12335 | -
Diaminopimelate epimerase | LL-2,6-Diaminoheptanedioate <-> Meso-2,6-Diaminoheptanedioate | cytosol | 5.1.1.7 | dapF [NRG857_18905] | -
Diaminopimelate decarboxylase | Meso-2,6-Diaminoheptanedioate + H+ -> CO2 + L-Lysine | cytosol | 4.1.1.20 | NRG857_14020 | -
Lysine decarboxylase | H+ + L-Lysine -> 1,5-Diaminopentane + CO2 | cytosol | 4.1.1.18 | NRG857_00950 | -

Subsystem: Threonine and Lysine Metabolism